Relations of Homo sapiens DUSP15 in Comparative Toxicogenomics Database, through Pathway Commons
Gene-to-gene relations here were derived automatically, often by joining two papers through a shared chemical. They need not mean that one gene acts on the other.

DUSP15 is affected by 2,3,7,8-tetrachlorodibenzodioxine [PMID 27913140]; Aflatoxin B2 alpha [PMID 30157460]; CGP 52608 [PMID 28238834]; N(alpha)-methyl-L-tryptophan [PMID 31054353]; N-Nitrosopyrrolidine [PMID 32234424]; O-methyleugenol [PMID 32234424]; Resveratrol [PMID 23557933]; S-(1,2-dichlorovinyl)-L-cysteine [PMID 35811015]; aristolochic acid A [PMID 33212167]; bortezomib [PMID 20977926]; cisplatin [PMID 27392435]; clothianidin [PMID 29044138]; dicrotophos [PMID 28302478]; leflunomide [PMID 28988120]; lipopolysaccharide [PMID 35811015]; resorcinol [PMID 22623647]; urethane [PMID 28818685].
DUSP15 is in a complex with RORA.